One subsystem of Pseudomonas aeruginosa PA14 (BioModels MODEL2205090001), a genome-scale metabolic model of Pseudomonas aeruginosa UCBPP-PA14: 1 reaction and 1 gene.
The model assigns no subsystems; reactions are grouped by the KEGG pathway of their KEGG reaction, so a group may be only a fragment of its pathway.

1. DTDPglucose 4,6-dehydratase, EC 4.2.1.46
   DTDPglucose => DTDP-4-dehydro-6-deoxy-D-glucose + H2O  (cytosol)
   Genes: PA14_68170
   Rhea 17221, 17222; KEGG R06513; MetaNetX MNXR104761

Subsystem: Biosynthesis of vancomycin group antibiotics